SynGO synapse annotation of PTPRF
Organism: Homo sapiens
Type: Gene Ontology causal activity model
Rationale: The meB Splice Insert in Ig Domains of LAR-RPTPs Is Sufficient for SALM3 Binding, whereas meA Is Modulatory. SALM3-Dependent Presynaptic Differentiation Requires All Three LAR-RPTPs. 2/3/2018 PIm - Adhesion term is supported by cell-adhesion assays in Fig.2 and 3.. Experimental description: Experimental Procedures Constructs The following constructs have been described: LAR-Ecto-A-B--pDis, PTPσ-Ecto-A-B--pDis, PTPδ-Ecto-A+B+ (Kwon et al., 2010) (ref.) The following deletion variants of LAR and LAR-related proteins were also subcloned into pDisplay; full-length ectodomain of human LAR (LAR-Ecto, Y00815, aa 17-1163), LAR-Ig1-3 (aa 35-295), LAR-FN1-8 (aa 309-1078), LAR-FN1-4 (aa 309-700), LAR-FN5-8 (aa 697-1078), LAR-FN1-2 (aa 309-504), LAR-FN3-4 (aa 498-700), LAR-FN1 (aa 309-420), LAR-FN2 (aa 399-520), human PTP-δ-Ecto (NM_002839, aa 21-1174), PTP-δ-FN1-2 (aa 323-518), human PTP-σ-Ecto (NM_130854, aa 30-1167), and PTP-σ-FN1-2 (aa 319-514).
Gene products: PTPRF

Annotated activities:
1. activity of PTPRF [cell-based assay, confocal microscopy, over expression analysis: PMID 26321637]
   part of: synaptic membrane adhesion (occurs in hippocampal formation) [PMID 26321637]